RHEA:22092: phycoerythrobilin:ferredoxin oxidoreductase

Enzyme classification: EC 1.3.7.3, phycoerythrobilin:ferredoxin oxidoreductase
Equation: (3Z)-phycoerythrobilin + oxidized 2[4Fe-4S]-[ferredoxin] = 15,16-dihydrobiliverdin + reduced 2[4Fe-4S]-[ferredoxin] + 2 H(+)
Left side:
- (3Z)-phycoerythrobilin [(3Z)-phycoerythrobilin(2−)]: CHEBI:57438; formula C33H36N4O6, charge -2; SMILES C=CC1=C(C)C(Cc2[nH]c(/C=C3\N=C(/C=C4\NC(=O)C(C)\C4=C\C)C(C)=C3CCC(=O)[O-])c(CCC(=O)[O-])c2C)NC1=O
- oxidized 2[4Fe-4S]-[ferredoxin]: GENERIC:10004; reactive part [4Fe-4S](2+) cluster (CHEBI:33722, position 1); reactive part [4Fe-4S](2+) cluster (CHEBI:33722, position 2)
Right side:
- 15,16-dihydrobiliverdin [15,16-dihydrobiliverdin(2−)]: CHEBI:57899; formula C33H34N4O6, charge -2; SMILES C=CC1=C(C)[C@@H](CC2=N/C(=C\c3[nH]c(/C=C4\NC(=O)C(C)=C4C=C)c(C)c3CCC(=O)[O-])C(CCC(=O)[O-])=C2C)NC1=O
- reduced 2[4Fe-4S]-[ferredoxin]: GENERIC:10002; reactive part [4Fe-4S](1+) cluster (CHEBI:33723, position 1); reactive part [4Fe-4S](1+) cluster (CHEBI:33723, position 2)
- 2 x H(+) [hydron]: CHEBI:15378; formula H, charge 1; SMILES [H+]
Reaction SMILES (left to right): C=CC1=C(C)C(CC2=C(C)C(CCC(=O)[O-])=C(/C=C3\N=C(/C=C4\NC(=O)C(C)\C4=C\C)C(C)=C3CCC(=O)[O-])N2)NC1=O.[SH]12[Fe]3[SH]4[Fe]1[SH]1[Fe+]2[SH]3[Fe+]41.[SH]12[Fe]3[SH]4[Fe]1[SH]1[Fe+]2[SH]3[Fe+]41>>[H][C@]1(CC2=N/C(=C\C3=C(CCC(=O)[O-])C(C)=C(/C=C4\NC(=O)C(C)=C4C=C)N3)C(CCC(=O)[O-])=C2C)NC(=O)C(C=C)=C1C.[SH]12[Fe]3[SH]4[Fe]1[SH]1[Fe]2[SH]3[Fe+]41.[SH]12[Fe]3[SH]4[Fe]1[SH]1[Fe]2[SH]3[Fe+]41.[H+].[H+]
Status: approved, chemically balanced.
Gene Ontology function: GO:0050618 phycoerythrobilin:ferredoxin oxidoreductase activity
Cross-references: MetaCyc 1.3.7.3-RXN; KEGG R05819

Enzymes curated in Swiss-Prot (22 proteins, 22 organisms):
- Guillardia theta (strain CCMP2712) (Cryptophyte): PEBB, Phycoerythrobilin:ferredoxin oxidoreductase PEBB, chloroplastic (A0A0C3T8M7; physiological direction right-to-left; experimental; PMID:31366727, PMID:25096577)
- Synechococcus sp. (strain WH8020): pebB, Phycoerythrobilin:ferredoxin oxidoreductase (Q02190; experimental; PMID:21729003, PMID:11283349, PMID:16857683)
- Gloeobacter violaceus (strain ATCC 29082 / PCC 7421): pebB, Phycoerythrobilin:ferredoxin oxidoreductase (Q7NL65; by sequence model)
- Microchaete diplosiphon (Fremyella diplosiphon): pebB, Phycoerythrobilin:ferredoxin oxidoreductase (Q6UR87; curator inference; PMID:14508001, PMID:16857683)
- Nostoc punctiforme (strain ATCC 29133 / PCC 73102): pebB, Phycoerythrobilin:ferredoxin oxidoreductase (Q93TM8; curator inference; PMID:11283349)
- Parasynechococcus marenigrum (strain WH8102): pebB, Phycoerythrobilin:ferredoxin oxidoreductase (Q7U4P6; by sequence model)
- Prochlorococcus marinus (strain AS9601): pebB, Phycoerythrobilin:ferredoxin oxidoreductase (A2BTH3; by sequence model)
- Prochlorococcus marinus (strain MIT 9211): pebB, Phycoerythrobilin:ferredoxin oxidoreductase (A9BCT2; by sequence model)
- Prochlorococcus marinus (strain MIT 9215): pebB, Phycoerythrobilin:ferredoxin oxidoreductase (A8G797; by sequence model)
- Prochlorococcus marinus (strain MIT 9301): pebB, Phycoerythrobilin:ferredoxin oxidoreductase (A3PF82; by sequence model)
- Prochlorococcus marinus (strain MIT 9303): pebB, Phycoerythrobilin:ferredoxin oxidoreductase (A2CBW9; by sequence model)
- Prochlorococcus marinus (strain MIT 9312): pebB, Phycoerythrobilin:ferredoxin oxidoreductase (Q318F0; by sequence model)
- Prochlorococcus marinus (strain MIT 9313): pebB, Phycoerythrobilin:ferredoxin oxidoreductase (Q7V585; by sequence model)
- Prochlorococcus marinus (strain MIT 9515): pebB, Phycoerythrobilin:ferredoxin oxidoreductase (A2BYX5; by sequence model)
- Prochlorococcus marinus (strain NATL1A): pebB, Phycoerythrobilin:ferredoxin oxidoreductase (A2C538; by sequence model)
- Prochlorococcus marinus (strain NATL2A): pebB, Phycoerythrobilin:ferredoxin oxidoreductase (Q46IM1; by sequence model)
- Prochlorococcus marinus (strain SARG / CCMP1375 / SS120): pebB, Phycoerythrobilin:ferredoxin oxidoreductase (Q9K4U5; by sequence model)
- Prochlorococcus marinus subsp. pastoris (strain CCMP1986 / NIES-2087 / MED4): pebB, Phycoerythrobilin:ferredoxin oxidoreductase (Q93SN7; by sequence model)
- Synechococcus sp. (strain CC9311): pebB, Phycoerythrobilin:ferredoxin oxidoreductase (Q0ICV5; by sequence model)
- Synechococcus sp. (strain CC9902): pebB, Phycoerythrobilin:ferredoxin oxidoreductase (Q3AUU4; by sequence model)
- Synechococcus sp. (strain RCC307): pebB, Phycoerythrobilin:ferredoxin oxidoreductase (A5GVQ6; by sequence model)
- Trichodesmium erythraeum (strain IMS101): pebB, Phycoerythrobilin:ferredoxin oxidoreductase (Q10UW6; by sequence model)

Literature: PMID:11283349
